preQ1-II regulon
Lactococcus lactis subsp. lactis Il1403, RegPrecise 3

Biological process: Queuosine biosynthesis
Effector: Pre-queuosine
Regulator family: RF01054
Regulog: preQ1-II - Streptococcaceae
Regulator type: RNA regulatory element
Size: 1 genes in 1 operons
Method: comparative genomics reconstruction; positions are relative to the first gene's start codon

Regulated operons:
- queT. Element: CTGCTAAAATAAAAA... at -39 (score 86.8). Genes: queT (L2611): Substrate-specific component QueT (COG4708) of predicted queuosine-regulated ECF transporter.
